Ligand: Dcn
Organism: Mus musculus
Protein name: Decorin

Receptors in cell-cell communication lists:
Egfr (Epidermal growth factor receptor): listed by Baccin 2020, Cain 2020, ConnectomeDB2025, LIANA mouse consensus, OmniPath ligrecextra, Skelly 2018; inferred from the human pair; inhibition; ecm ligand; curators' verdict: correct; PMID 12105206, 9988678, 12105207, 23350913
Erbb4 (Receptor tyrosine-protein kinase erbB-4): listed by Baccin 2020, Cain 2020, ConnectomeDB2025, LIANA mouse consensus, OmniPath ligrecextra, Skelly 2018; inferred from the human pair; ecm ligand; curators' verdict: not expressed; PMID 10942781
Met (Hepatocyte growth factor receptor): listed by Baccin 2020, Cain 2020, ConnectomeDB2025, LIANA mouse consensus, Skelly 2018; inferred from the human pair; ecm ligand; curators' verdict: correct; PMID 19433454, 26522384
Tlr2 (Toll-like receptor 2): listed by ConnectomeDB2025, LIANA mouse consensus; PMID 22087031
Tlr4 (Toll-like receptor 4): listed by ConnectomeDB2025, LIANA mouse consensus; inferred from the human pair; PMID 22087031
D3YVY2: listed by OmniPath ligrecextra; PMID 19433454, 10942781
Kdr (Vascular endothelial growth factor receptor 2): listed by ConnectomeDB2025; inferred from the human pair; PMID 21659473
Q91YU7: listed by OmniPath ligrecextra; inhibition
Tgfb1 (Transforming growth factor beta-1 proprotein): listed by OmniPath ligrecextra; PMID 7798269, 16189514, 9675033, 8093006, 7638106
Tgfb2 (Transforming growth factor beta-2 proprotein): listed by OmniPath ligrecextra; inhibition